# dTDP-4-dehydro-6-deoxy-D-glucose 3-epimerase
KEGG ortholog K13312
Symbol: tylJ, gerF
EC: 5.1.3.27

Reactions catalysed:
* dTDP-4-oxo-6-deoxy-D-glucose <=> dTDP-4-oxo-6-deoxy-D-allose (R06437)

Pathways:
* Polyketide sugar unit biosynthesis (map00523)
* Metabolic pathways (map01100)
* Biosynthesis of secondary metabolites (map01110)
* Biosynthesis of nucleotide sugars (map01250)

Modules:
* dTDP-6-deoxy-D-allose biosynthesis (M00794)

Functional classification:
* Enzymes > 5. Isomerases > 5.1  Racemases and epimerases > 5.1.3  Acting on carbohydrates and derivatives > 5.1.3.27  dTDP-4-dehydro-6-deoxy-D-glucose 3-epimerase

References:
* Fouces R et al. The tylosin biosynthetic cluster from Streptomyces fradiae: genetic organization of the left region. Microbiology 145 ( Pt 4):855-68 (1999) PMID:10220165 [tylJ]
* Thuy TT et al. Biosynthesis of dTDP-6-deoxy-beta-D-allose, biochemical characterization of dTDP-4-keto-6-deoxyglucose reductase (GerKI) from Streptomyces sp. KCTC 0041BP. Glycobiology 17:119-26 (2007) PMID:17053005 [gerF]
